Curated chemical-gene interactions, Comparative Toxicogenomics Database
Organism: Xeropicta derbentina

The compound results in decreased activity of protein:
- ACHE (PMID 18775593)

Compound: Benzenaminium, 4,4'-(3-oxo-1,5-pentanediyl)bis(N,N-dimethyl-N-2-propenyl-), Dibromide (MeSH D002093)
